Decreased, Triiodothyronine (T3) in tissues
Key event 1116, AOP-Wiki

Level of organisation: Tissue
Component: object 3,3',5-triiodo-L-thyronine (CHEBI:18258), action increased
Component: object 3,3',5-triiodo-L-thyronine (CHEBI:18258), action decreased
Upstream events: Inhibition, Deiodinase 1; Inhibition, Deiodinase 2
Downstream events: Altered, Amphibian metamorphosis; Increased, Thyroid-stimulating hormone (TSH); Altered, Thyroid hormone-dependent gene expression
Taxa (evidence): African clawed frog (high)
Life stages: Development (moderate)
Sex: Unspecific (moderate)

Part of:
- Type I iodothyronine deiodinase (DIO1) inhibition leading to altered amphibian metamorphosis (AOP 189, as key event)
- Type II iodothyronine deiodinase (DIO2) inhibition leading to altered amphibian metamorphosis (AOP 190, as key event)

How it works:
In many ways, this key event fundamentally works the same as key event 1093: Thyroxine (T4) in tissues, decreased. However, T3 can only exist in tissues from either direct uptake from the serum or produced locally from outer ring deiodination (ORD) of T4. ORD of T4 can occur in any tissue that expresses either type I or II iodothyronine deiodinases (DIO1, DIO2). Although T3 can be produced in peripheral tissues from T4 via ORD, T4 can only be synthesized in the thyroid gland. The local concentration of T3 in any given cell or tissue will be a function of, (1) local T4 availability, which is a function of plasma T4 concentration and active transport capacity across cell membranes, (2) local DIO1 and/or DIO2 activity, and (3) circulating levels of T3, as a result of remote activation of T4 by either DIO1 or DIO2 and release of T3 to the plasma.

How it is measured or detected:
This key event is measured the same as key event 1093: Thyroxine (T4) in tissues, decreased. Summary table of measurement methods.

Taxonomic applicability:
The essentiality of this key event applies during thyroid-mediated metamorphosis in amphibians and especially African clawed frog (Xenopus laevis), which provides the basis for this key event leading to altered metamorphosis. However, direct measurements of this key event are not routine or typical. The support for this key event exists primarily as biological plausibility and thyroid endocrinology dogma.

References:
Ackermans, M.T., Kettelarij‐Haas, Y., Boelen, A. and Endert, E., 2012. Determination of thyroid hormones and their metabolites in tissue using SPE UPLC‐tandem MS. Biomedical Chromatography, 26(4), pp.485-490.
Bastian, T.W., Prohaska, J.R., Georgieff, M.K. and Anderson, G.W., 2010. Perinatal iron and copper deficiencies alter neonatal rat circulating and brain thyroid hormone concentrations. Endocrinology, 151(8), pp.4055-4065.
Bastian, T.W., Anderson, J.A., Fretham, S.J., Prohaska, J.R., Georgieff, M.K. and Anderson, G.W., 2012. Fetal and neonatal iron deficiency reduces thyroid hormone-responsive gene mRNA levels in the neonatal rat hippocampus and cerebral cortex. Endocrinology, 153(11), pp.5668-5680.
Bastian, T.W., Prohaska, J.R., Georgieff, M.K. and Anderson, G.W., 2013. Fetal and neonatal iron deficiency exacerbates mild thyroid hormone insufficiency effects on male thyroid hormone levels and brain thyroid hormone-responsive gene expression. Endocrinology, 155(3), pp.1157-1167.
Crane, H.M., Pickford, D.B., Hutchinson, T.H. and Brown, J.A., 2004. Developmental changes of thyroid hormones in the fathead minnow, Pimephales promelas. General and comparative endocrinology, 139(1), pp.55-60.
Donzelli, R., Colligiani, D., Kusmic, C., Sabatini, M., Lorenzini, L., Accorroni, A., Nannipieri, M., Saba, A., Iervasi, G. and Zucchi, R., 2016. Effect of Hypothyroidism and Hyperthyroidism on Tissue Thyroid Hormone Concentrations in Rat. European thyroid journal, 5(1), pp.27-34.
ESCOBAR, G.M.D., Pastor, R., Obregón, M.J. and REY, F.E.D., 1985. Effects of Maternal Hypothyroidism on the Weight and Thyroid Hormone Content of Rat Embryonic Tissues, before and after Onset of Fetal Thyroid Function*. Endocrinology, 117(5), pp.1890-1900.
Gilbert, M.E., Hedge, J.M., Valentín-Blasini, L., Blount, B.C., Kannan, K., Tietge, J., Zoeller, R.T., Crofton, K.M., Jarrett, J.M. and Fisher, J.W., 2013. An animal model of marginal iodine deficiency during development: the thyroid axis and neurodevelopmental outcome. toxicological sciences, p.kfs335.
Hornung, M.W., Kosian, P.A., Haselman, J.T., Korte, J.J., Challis, K., Macherla, C., Nevalainen, E. and Degitz, S.J., 2015. In vitro, ex vivo, and in vivo determination of thyroid hormone modulating activity of benzothiazoles. Toxicological Sciences, 146(2), pp.254-264.
Kunisue, T., Fisher, J.W., Fatuyi, B. and Kannan, K., 2010. A method for the analysis of six thyroid hormones in thyroid gland by liquid chromatography–tandem mass spectrometry. Journal of Chromatography B, 878(21), pp.1725-1730.
Kunisue, T., Fisher, J.W. and Kannan, K., 2011. Determination of six thyroid hormones in the brain and thyroid gland using isotope-dilution liquid chromatography/tandem mass spectrometry. Analytical chemistry, 83(1), pp.417-424.
Lavado-Autric, R., Calvo, R.M., de Mena, R.M., de Escobar, G.M. and Obregon, M.J., 2012. Deiodinase activities in thyroids and tissues of iodine-deficient female rats. Endocrinology, 154(1), pp.529-536.
Pinna, G., Hiedra, L., Prengel, H., Broedel, O., Eravci, M., Meinhold, H. and Baumgartner, A., 1999. Extraction and quantification of thyroid hormones in selected regions and subcellular fractions of the rat brain. Brain Research Protocols, 4(1), pp.19-28.
Simon, R., Tietge, J., Michalke, B., Degitz, S. and Schramm, K.W., 2002. Iodine species and the endocrine system: thyroid hormone levels in adult Danio rerio and developing Xenopus laevis. Analytical and bioanalytical chemistry, 372(3), pp.481-485.
Saba, A., Donzelli, R., Colligiani, D., Raffaelli, A., Nannipieri, M., Kusmic, C., Dos Remedios, C.G., Simonides, W.S., Iervasi, G. and Zucchi, R., 2014. Quantification of thyroxine and 3, 5, 3′-triiodo-thyronine in human and animal hearts by a novel liquid chromatography-tandem mass spectrometry method. Hormone and Metabolic Research, 46(09), pp.628-634.
Tietge, J.E., Butterworth, B.C., Haselman, J.T., Holcombe, G.W., Hornung, M.W., Korte, J.J., Kosian, P.A., Wolfe, M. and Degitz, S.J., 2010. Early temporal effects of three thyroid hormone synthesis inhibitors in Xenopus laevis. Aquatic Toxicology, 98(1), pp.44-50.
Tietge, J.E., Degitz, S.J., Haselman, J.T., Butterworth, B.C., Korte, J.J., Kosian, P.A., Lindberg-Livingston, A.J., Burgess, E.M., Blackshear, P.E. and Hornung, M.W., 2013. Inhibition of the thyroid hormone pathway in Xenopus laevis by 2-mercaptobenzothiazole. Aquatic toxicology, 126, pp.128-136.